Reaction: Acid metabolite of nifedipine (MNXM1093427) [side 1] = Acid metabolite of nifedipine (MNXM1093427) [side 2]
Mass and charge balanced. Transport between compartments.
Compounds:
- Acid metabolite of nifedipine (MNXM1093427; biggM:nfdac)

The same reaction in each source database:
- BiGG: Acid metabolite of nifedipine [model boundary] = Acid metabolite of nifedipine [extracellular]
- BiGG: Acid metabolite of nifedipine [cytosol] = Acid metabolite of nifedipine [endoplasmic reticulum]
- BiGG: Acid metabolite of nifedipine [extracellular] = Acid metabolite of nifedipine [cytosol]

Names: Exchange reaction of acid metabolite of nifedipine in portal vein; Exit of acid metabolite of nifedipine into portal vein

Source identifiers: BiGG EX_nfdac_e, BiGG NFDACitr, BiGG NFDACtep
MetaNetX MNXR156942
